EC 2.7.7.43: N-acylneuraminate cytidylyltransferase (BRENDA) (part 2 of 4)
Reaction: CTP + N-acetylneuraminate = diphosphate + CMP-N-acylneuraminate

Protein in Rattus norvegicus: studied in [Rodriguez-Aparicio 1992, Revilla-Nuin 1998, Bravo 2003, Feo-Manga 2006]
Natural substrates and products in Rattus norvegicus: CTP + N-acylneuraminate -> diphosphate + CMP-N-acylneuraminate (changes in the level of sialylation during development are intimately related to variations in the expression of the enzyme, at least in brain, heart, kidney, stomach, intestine and lung) [Revilla-Nuin 1998]
Substrates and products in Rattus norvegicus: CTP + N-acylneuraminate -> diphosphate + CMP-N-acylneuraminate [Rodriguez-Aparicio 1992, Revilla-Nuin 1998, Bravo 2003]; CDP + N-acetylneuraminate -> phosphate + CMP-N-acetylneuraminate (no activity with CDP) [Bravo 2003]; TTP + N-acylneuraminate -> diphosphate + TMP-N-acylneuraminate (no activity with TTP) [Bravo 2003]; UTP + N-acylneuraminate -> diphosphate + UMP-N-acylneuraminate (no activity with UTP) [Bravo 2003]; CTP + N-acetyl-neuraminic acid -> CMP-Neu5Ac + diphosphate [Feo-Manga 2006]
Metals and ions in Rattus norvegicus: Ca2+ (33% of the activation with Mg2+) [Rodriguez-Aparicio 1992]; Co2+ (80% of the activation with Mg2+) [Rodriguez-Aparicio 1992]; Mg2+ (maximal activity at 10 mM) [Rodriguez-Aparicio 1992]; Mn2+ (70% of the activity with Mg2+) [Rodriguez-Aparicio 1992]
Activators (+) in Rattus norvegicus: 2-mercaptoethanol (5 mM, activation to 138% of original activity) [Rodriguez-Aparicio 1992]; dithiothreitol (5 mM, activates to 193% of the original activity) [Rodriguez-Aparicio 1992]
Inhibitors (-) in Rattus norvegicus: (NH4)2SO4 (1.0 M, 83% inhibition, reversible by desalting) [Rodriguez-Aparicio 1992]; AMP (10 mM in presence of 3 mM CTP, 43% inhibition) [Rodriguez-Aparicio 1992]; CDP (10 mM in presence of 3 mM CTP, 73% inhibition) [Rodriguez-Aparicio 1992]; CMP (10 mM in presence of 3 mM CTP, 89% inhibition) [Rodriguez-Aparicio 1992]; CMP-N-acylneuraminate (5 mM, 60% inhibition) [Rodriguez-Aparicio 1992]; CTP (at high concentrations) [Rodriguez-Aparicio 1992]; Cu2+ (10 mM, 98% inhibition) [Rodriguez-Aparicio 1992]; Fe3+ (10 mM, 50% inhibition) [Rodriguez-Aparicio 1992]; GTP (10 mM in presence of 3 mM CTP, 63% inhibition) [Rodriguez-Aparicio 1992]; Hg2+ (10 mM, 62% inhibition) [Rodriguez-Aparicio 1992]; TTP (10 mM in presence of 3 mM CTP, 71% inhibition) [Rodriguez-Aparicio 1992]; UTP (10 mM in presence of 3 mM CTP, 75% inhibition) [Rodriguez-Aparicio 1992]; Zn2+ (10 mM, 98% of maximal activity) [Rodriguez-Aparicio 1992]; Co2+ [Feo-Manga 2006]; Cu2+ [Feo-Manga 2006]; DTT (in the presence of 0.01 M DTT enzyme shows 20% activity loss) [Feo-Manga 2006]; Hg2+ [Feo-Manga 2006]; Mn2+ [Feo-Manga 2006]; enzyme is inhibited by thiol-modifying reagents; enzyme is not inhibited by thiol-containing reagents like GSH, mercaptoethanol and cysteine [Feo-Manga 2006]; NaF (in the presence of 0.06 M NaF enzyme shows 17% activity loss) [Feo-Manga 2006]; Sn2+ [Feo-Manga 2006]; Zn2+ [Feo-Manga 2006]
KM in Rattus norvegicus: 1.3 mM for N-acetylneuraminate (pH 8.0, 37°C) [Rodriguez-Aparicio 1992]; 1.5 mM for CTP (pH 8.0, 37°C) [Rodriguez-Aparicio 1992]
Specific activity in Rattus norvegicus: 2 µmol/min/mg [Rodriguez-Aparicio 1992]
Localisation in Rattus norvegicus: nucleus [Rodriguez-Aparicio 1992]
Source tissue in Rattus norvegicus: liver [Rodriguez-Aparicio 1992, Revilla-Nuin 1998, Bravo 2003]; brain [Revilla-Nuin 1998, Feo-Manga 2006]; heart [Revilla-Nuin 1998]; intestine [Revilla-Nuin 1998]; kidney [Revilla-Nuin 1998]; lung [Revilla-Nuin 1998]; no activity in skeletal muscle. The expression the enzyme is tissue-dependent and does not seem to be embryonically determined. Changes in the level of sialylation during development are intimately related to variations in the expression of the enzyme, at least in brain, heart, kidney, stomach, intestine and lung [Revilla-Nuin 1998]; prostate [Revilla-Nuin 1998]; spleen [Revilla-Nuin 1998]; stomach [Revilla-Nuin 1998]; thymus [Revilla-Nuin 1998]; urinary bladder [Revilla-Nuin 1998]
Subunits in Rattus norvegicus: dimer (2 * 58000, SDS-PAGE) [Rodriguez-Aparicio 1992]; tetramer (4*190000, gel filtration) [Feo-Manga 2006]
Molecular weight in Rattus norvegicus: 58000 Da (2 * 58000, SDS-PAGE) [Rodriguez-Aparicio 1992]; 116000 Da (gel filtration) [Rodriguez-Aparicio 1992]; 46000 Da [Feo-Manga 2006]
pH optimum in Rattus norvegicus: 8 (at an ionic strength ranging between 50-250 mM, in Tris-HCl buffer, glycine-NaOH as well as in phosphate buffer) [Rodriguez-Aparicio 1992]; 9 [Feo-Manga 2006]
pH range in Rattus norvegicus: 7-10 (pH 7.0: about 90% of maximal activity, pH 10.0: about 70% of maximal activity) [Rodriguez-Aparicio 1992]; 8.5-9.5 [Feo-Manga 2006]
Temperature optimum in Rattus norvegicus: 45 °C [Rodriguez-Aparicio 1992]; 40 °C (greatest activity is observed at 40°C) [Feo-Manga 2006]
Temperature range in Rattus norvegicus: 30-50 °C (30°C: about 40% of maximal activity, 50°C: about 90% of maximal activity) [Rodriguez-Aparicio 1992]
pI in Rattus norvegicus: 6.5 (chromatofocusing) [Rodriguez-Aparicio 1992]
Thermal stability in Rattus norvegicus: 35 °C (60 min, completely stable) [Rodriguez-Aparicio 1992]; 37 °C (60 min, about 10% loss of activity) [Rodriguez-Aparicio 1992]; 40 °C (60 min, 20% loss of activity) [Rodriguez-Aparicio 1992]; 45 °C (60 min, 65% loss of activity, less than 10% loss of activity in presence of 20% w/v glycerol) [Rodriguez-Aparicio 1992]; 50 °C (10 min, 85% loss of activity) [Rodriguez-Aparicio 1992]; 55 °C (20 min, complete loss of activity) [Rodriguez-Aparicio 1992]
Stability in Rattus norvegicus: purified enzyme is sensitive to repeated freezing [Rodriguez-Aparicio 1992]
Storage in Rattus norvegicus: -20°C, 2 weeks, more than 50% loss of activity [Rodriguez-Aparicio 1992]
Purification in Rattus norvegicus: by column chromatography on Sephacryl S-200 (gel filtration), Yellow-86-Agarose (affinity) and Phenyl-Sepharose (hydrophobic affinity) [Feo-Manga 2006]
Names used in Rattus norvegicus: CMP-Neu5Ac synthetase [Feo-Manga 2006]; N-Acetyl-neuraminic acid cytidylyltransferase [Feo-Manga 2006]

Protein in Mannheimia haemolytica: A2 [Bravo 2001]; studied in [Bravo 2003, Mizanur 2008]
Reaction and mechanism in Mannheimia haemolytica: CTP + N-acylneuraminate = diphosphate + CMP-N-acylneuraminate (ping pong bi bi mechanism with CTP as the first substrate and CMP-NeuAc as the last product) [Bravo 2001]
Natural substrates and products in Mannheimia haemolytica: CTP + N-acylneuraminate -> diphosphate + CMP-N-acylneuraminate (neuroinvasive and septicaemia-causing pathogens often display a polysialic acid capsule that is involved in invasive behaviour. N-Acetylneuraminate is the basic monomer of polysialic acid. The activated form CMP-N-acylneuraminate is synthesized by N-acylneuraminate cytidylyltransferase) [Bravo 2001]; CTP + N-acylneuraminate -> diphosphate + CMP-N-acylneuraminate [Mizanur 2008]
Substrates and products in Mannheimia haemolytica: CDP + N-acetylneuraminate -> phosphate + CMP-N-acetylneuraminate [Bravo 2001, Bravo 2003, Mizanur 2008]; CTP + N-acylneuraminate -> diphosphate + CMP-N-acylneuraminate [Bravo 2001, Bravo 2003]; CTP + N-acylneuraminate methyl ester -> diphosphate + CMP-N-acylneuraminate methyl ester [Bravo 2001]; CTP + N-glycolylneuraminate -> diphosphate + CMP-N-glycolylneuraminate [Bravo 2001, Bravo 2003]; TTP + N-acylneuraminate -> diphosphate + TMP-N-acylneuraminate [Bravo 2001, Bravo 2003]; UDP + N-acetylneuraminate -> phosphate + UMP-N-acetylneuraminate [Bravo 2001, Bravo 2003]; UTP + N-acylneuraminate -> diphosphate + UMP-N-acylneuraminate [Bravo 2001, Bravo 2003]; CTP + N-glycolylneuraminic acid -> CMP-N-glycolylneuraminate + diphosphate [Mizanur 2008]; TTP + N-glycolylneuraminic acid -> TMP-N-glycolylneuraminate + diphosphate [Mizanur 2008]; UDP + N-acylneuraminate -> phosphate + UMP-N-acetylneuraminate [Mizanur 2008]; UTP + N-glycolylneuraminic acid -> UMP-N-glycolylneuraminate + diphosphate [Mizanur 2008]
Metals and ions in Mannheimia haemolytica: Ca2+ (divalent metal ion is strictly required, with 20 mM Ca2+ 13% of the activation compared to activation by Mg2+) [Bravo 2001]; Co2+ (divalent metal ion is strictly required, with 20 mM Mn2+ 27% of the activation compared to activation by Mg2+) [Bravo 2001]; Mg2+ (divalent metal ion is strictly required, maximal activity at 10 mM) [Bravo 2001]; Mn2+ (divalent metal ion is strictly required, with 20 mM Mn2+ 28% of the activation compared to activation by Mg2+) [Bravo 2001]; Ca2+ (partially substitutes Mg2+ in catalysis) [Mizanur 2008]; Co2+ (partially substitutes Mg2+ in catalysis) [Mizanur 2008]; Mg2+ (required for activity, maximum activity at 10 mM Mg2+, decreasing at higher Mg2+ concentrations) [Mizanur 2008]; Mn2+ (partially substitutes Mg2+ in catalysis) [Mizanur 2008]
Activators (+) in Mannheimia haemolytica: ATP (1 mM, 20% activation) [Bravo 2001]; no enhancement of activity with dithiothreitol, glutathione, or beta-mercaptoethanol [Mizanur 2008]
Inhibitors (-) in Mannheimia haemolytica: 5,5'-dithiobis(2-nitrobenzoic acid) [Bravo 2001]; AMP (10 mM, 64% inhibition. 20% inhibition by 1 mM) [Bravo 2001]; ATP (10 mM, 60% inhibition) [Bravo 2001]; Ba2+ (20 mM, less than 30% inhibition) [Bravo 2001]; Ca2+ (20 mM in presence of 10 mM Mg2+, more than 90% inhibition) [Bravo 2001]; CDP [Bravo 2001]; CMP (50 mM, 58% inhibition) [Bravo 2001]; Co2+ (20 mM in presence of 10 mM Mg2+, more than 70% inhibition) [Bravo 2001]; CTP [Bravo 2001]; Cu2+ (20 mM in presence of 10 mM Mg2+, more than 90% inhibition) [Bravo 2001]; cytidine (60 mM, 37% inhibition) [Bravo 2001]; Fe3+ (20 mM in presence of 10 mM Mg2+, more than 90% inhibition) [Bravo 2001]; GMP (20 mM, 64% inhibition) [Bravo 2001]; GTP (10 mM, 39% inhibition) [Bravo 2001]; Hg2+ (20 mM in presence of 10 mM Mg2+, more than 90% inhibition) [Bravo 2001]; Mn2+ (20 mM in presence of 10 mM Mg2+, more than 90% inhibition) [Bravo 2001]; NEM [Bravo 2001]; Ni2+ (20 mM in presence of 10 mM Mg2+, more than 90% inhibition) [Bravo 2001]; PHMB (1 mM, complete inhibition) [Bravo 2001]; Sr2+ (20 mM, less than 30% inhibition) [Bravo 2001]; UDP-N-acetylglucosamine (10 mM, 26% inhibition) [Bravo 2001]; p-hydroxymercuribenzoic acid [Mizanur 2008]
KM in Mannheimia haemolytica: 0.36 mM for CTP (pH 9.0, 37°C, reaction with N-glycolylneuraminate) [Bravo 2001]; 1.3 mM for N-acetylneuraminate methyl ester (pH 9.0, 37°C, reaction with CTP) [Bravo 2001]; 1.6 mM for N-acetylneuraminate (pH 9.0, 37°C, reaction with TTP) [Bravo 2001]; 1.77 mM for CTP (pH 9.0, 37°C, reaction with N-acetylneuraminate) [Bravo 2001]; 1.8 mM for N-acetylneuraminate (pH 9.0, 37°C, reaction with CDP) [Bravo 2001]; 1.82 mM for N-acetylneuraminate (pH 9.0, 37°C, reaction with CTP) [Bravo 2001]; 1.9 mM for N-acetylneuraminate (pH 9.0, 37°C, reaction with UTP) [Bravo 2001]; 1.9 mM for N-acetylneuraminate (pH 9.0, 37°C, reaction with UDP) [Bravo 2001]; 2.1 mM for CDP (pH 9.0, 37°C, reaction with N-acetylneuraminate) [Bravo 2001]; 2.6 mM for CTP (pH 9.0, 37°C, reaction with N-acetylneuraminate methyl ester) [Bravo 2001]; 2.7 mM for UTP (pH 9.0, 37°C, reaction with N-acetylneuraminate) [Bravo 2001]; 3 mM for N-glycolylneuraminate (pH 9.0, 37°C, reaction with CTP) [Bravo 2001]; 3 mM for UDP (pH 9.0, 37°C, reaction with N-acetylneuraminate) [Bravo 2001]; 8.1 mM for TTP (pH 9.0, 37°C, reaction with N-acetylneuraminate) [Bravo 2001]; 1.77 mM for CTP [Mizanur 2008]; 1.82 mM for N-acylneuraminate [Mizanur 2008]
Subunits in Mannheimia haemolytica: trimer (3 * 43000, SDS-PAGE) [Bravo 2001]
Molecular weight in Mannheimia haemolytica: 43000 Da (3 * 43000, SDS-PAGE) [Bravo 2001]; 135000 Da (gel filtration) [Bravo 2001]; 43000 Da (SDS-PAGE) [Mizanur 2008]
pH optimum in Mannheimia haemolytica: 9 [Bravo 2001, Mizanur 2008]
pH range in Mannheimia haemolytica: 7-12.5 (activity decreases dramatically below pH 7.0 and above pH 12.5) [Bravo 2001]
pH stability in Mannheimia haemolytica: 7-12.5 (activity is drastically reduced below pH 7.0 and above pH 12.5) [Mizanur 2008]
Names used in Mannheimia haemolytica: CMP-N-acetylneuraminic acid synthetase [Mizanur 2008]; CSS [Mizanur 2008]; cytidine 5'-monophosphate N-acetylneuraminic acid synthetase [Mizanur 2008]

Protein in Acetivibrio thermocellus: strain ATCC 27405; ATCC27405 [Mizanur 2007]; studied in [Mizanur 2008]
Natural substrates and products in Acetivibrio thermocellus: CTP + N-acylneuraminate -> diphosphate + CMP-N-acylneuraminate [Mizanur 2008]
Substrates and products in Acetivibrio thermocellus: CTP + N-acylneuraminate -> diphosphate + CMP-N-acylneuraminate [Mizanur 2007]; CTP + N-glycolylneuraminic acid -> CMP-N-glycolylneuraminate + diphosphate [Mizanur 2007, Mizanur 2008]; N-acetylneuraminic acid + CTP -> CMP-NeuAc + diphosphate (bi-bi catalytic mechanism, enzyme also accepts N-glycolylneuraminic acid (NeuGc) as a substrate) [Mizanur 2007]; N-glycolylneuraminic acid + CTP -> CMP-N-glycolylneuraminate + diphosphate [Mizanur 2007]
Metals and ions in Acetivibrio thermocellus: Co2+ (66% as effective as Mn2+) [Mizanur 2007]; Co2+ (can replace Mn2+, 66% as effective as Mn2+ at 10 mM) [Mizanur 2007]; Mg2+ (20 mM) [Mizanur 2007]; Mg2+ (57% as effective as Mn2+) [Mizanur 2007]; Mg2+ (can replace Mn2+, 57% as effective as Mn2+ at 10 mM) [Mizanur 2007]; Mn2+ (absolute requirement for a divalent cation for activity, maximum activity at 10 mM Mn2+) [Mizanur 2007]; Mn2+ (the enzyme has an absolute requirement for a divalent cation for activity and reaches maximum activity in the presence of 10 mM Mn2+) [Mizanur 2007]; Zn2+ (62% as effective as Mn2+) [Mizanur 2007]; Zn2+ (can replace Mn2+, 62% as effective as Mn2+ at 10 mM) [Mizanur 2007]; Mn2+ (required for activity, can be replaced by Mg2+, Co2+, and Zn2+ in decreasing order) [Mizanur 2008]
Activators (+) in Acetivibrio thermocellus: dithiothreitol (Dithiothreitol at a concentration of 0.2 mM stimulates enzyme activity by 158%) [Mizanur 2007]; DTT (maximum activity in the presence of 0.2 mM DTT) [Mizanur 2007]; mercaptoethanol has no stimulatory effect [Mizanur 2007]
Inhibitors (-) in Acetivibrio thermocellus: 4-(hydroxymercuri) benzoic acid [Mizanur 2007]; 4-(hydroxymercuri)benzoic acid [Mizanur 2007]; Ca2+ (95% inhibition of enzyme activity at 10 mM) [Mizanur 2007]; Cu2+ (97% inhibition of enzyme activity at 10 mM) [Mizanur 2007]; Fe3+ (91% inhibition of enzyme activity at 10 mM) [Mizanur 2007]; the addition of monovalent cations (K+, Na+) to the reaction mixtures has no effect on the enzyme activity [Mizanur 2007]; N-ethylmaleimide [Mizanur 2007]
KM in Acetivibrio thermocellus: 0.13 mM for NeuAc [Mizanur 2007]; 0.13 mM for N-acylneuraminate (at 50°C, 10 mM MnCl2, 50 mM Tris buffer (pH 9.5)) [Mizanur 2007]; 0.16 mM for NeuGc [Mizanur 2007]; 0.16 mM for N-glycolylneuraminic acid (at 50°C, 10 mM MnCl2, 50 mM Tris buffer (pH 9.5)) [Mizanur 2007]; 0.24 mM for CTP [Mizanur 2007, Mizanur 2008]; 0.24 mM for CTP (at 50°C, 10 mM MnCl2, 50 mM Tris buffer (pH 9.5)) [Mizanur 2007]; 0.13 mM for N-acylneuraminate [Mizanur 2008]
kcat in Acetivibrio thermocellus: 1.66 s-1 for NeuGc [Mizanur 2007]; 1.66 s-1 for N-glycolylneuraminic acid (at 50°C, 10 mM MnCl2, 50 mM Tris buffer (pH 9.5)) [Mizanur 2007]; 2.25 s-1 for NeuAc [Mizanur 2007]; 2.25 s-1 for N-acylneuraminate (at 50°C, 10 mM MnCl2, 50 mM Tris buffer (pH 9.5)) [Mizanur 2007]; 3.33 s-1 for CTP [Mizanur 2007]; 3.33 s-1 for CTP (at 50°C, 10 mM MnCl2, 50 mM Tris buffer (pH 9.5)) [Mizanur 2007]
Molecular weight in Acetivibrio thermocellus: 26000 Da (SDS-PAGE) [Mizanur 2007, Mizanur 2008]
pH optimum in Acetivibrio thermocellus: 9.5 [Mizanur 2007, Mizanur 2008]; 9.5 (maximum activity) [Mizanur 2007]
pH range in Acetivibrio thermocellus: 8-13 (enzyme is active between pH 8-13) [Mizanur 2007]; 8-13 (in Tris-HCl buffer) [Mizanur 2007]; 7-13 [Mizanur 2008]
Temperature optimum in Acetivibrio thermocellus: 50 °C [Mizanur 2007, Mizanur 2008]; 50 °C (maximum activity) [Mizanur 2007]
Temperature range in Acetivibrio thermocellus: 37-60 °C (enzyme is active between 37°C - 60°C) [Mizanur 2007]; 37-60 °C (in the presence of 0.2 mM dithiothreitol) [Mizanur 2007]
Thermal stability in Acetivibrio thermocellus: 37-70 °C (complete loss of activity above 70°C, no loss of activity after 24 h incubation at 37°C and 50°C) [Mizanur 2007]; 70 °C (the enzyme retains activity at 70°C) [Mizanur 2008]
Stability in Acetivibrio thermocellus: the enzyme is equally stable with or without the presence of glycerol at different temperatures [Mizanur 2008]
Cloning in Acetivibrio thermocellus: cloned in Escherichia coli XL-10 [Mizanur 2007]; expressed in Escherichia coli strain BL21 [Mizanur 2007]
Purification in Acetivibrio thermocellus: Ni-NTA column chromatography [Mizanur 2007]
Names used in Acetivibrio thermocellus: CMP-N-acylneuraminic acid synthetase [Mizanur 2007]; CMP-NeuAc synthetase [Mizanur 2007]; CSS [Mizanur 2007, Mizanur 2008]; CMP-N-acetylneuraminic acid synthetase [Mizanur 2008]; cytidine 5'-monophosphate N-acetylneuraminic acid synthetase [Mizanur 2008]

Protein in Escherichia coli: O18:K1 [Vann 1987]; K-235 [Kittelmann 1995]; studied in [Bravo 2003, Liu 2004, Mizanur 2008]
Natural substrates and products in Escherichia coli: CTP + N-acylneuraminate -> diphosphate + CMP-N-acylneuraminate (CMP-NeuAc is essential for the formation of capsule polysialylate for strain K1) [Liu 2004]; CTP + N-acylneuraminate -> diphosphate + CMP-N-acylneuraminate [Mizanur 2008]
Substrates and products in Escherichia coli: CDP + N-acetylneuraminate -> phosphate + CMP-N-acetylneuraminate [Vann 1987]; CTP + N-acylneuraminate -> diphosphate + CMP-N-acylneuraminate [Vann 1987, Kittelmann 1995, Bravo 2003, Liu 2004]; CDP + N-acetylneuraminate -> phosphate + CMP-N-acetylneuraminate (no activity with CDP) [Bravo 2003]; TTP + N-acylneuraminate -> diphosphate + TMP-N-acylneuraminate (no activity with TTP) [Bravo 2003]; UTP + N-acylneuraminate -> diphosphate + UMP-N-acylneuraminate (no activity with UTP) [Bravo 2003]; does not utilize N-glycolylneuraminic acid as a substrate [Mizanur 2008]
Metals and ions in Escherichia coli: Mg2+ (Mg2+ or Mn2+ required, optimal activity with 20-40 mM Mg2+) [Vann 1987]; Mn2+ (Mg2+ or Mn2+ required) [Vann 1987]; Mg2+ (required for activity, 20-40 mM Mg2+ is the optimum concentration) [Mizanur 2008]
Inhibitors (-) in Escherichia coli: 5-Mercuri-CTP [Vann 1987]; EDTA [Vann 1987]; periodate-oxidized CTP [Vann 1987, Mizanur 2008]; 5-mercury-CTP [Mizanur 2008]; EDTA (treatment with EDTA results in loss of catalytic activity which can be restored by the addition of either Mg2+ or Mn2+) [Mizanur 2008]
KM in Escherichia coli: 0.31 mM for CTP (pH 9.0, 37°C) [Vann 1987]; 4 mM for N-acetylneuraminate (pH 9.0, 37°C) [Vann 1987]; 0.31 mM for CTP (at 37°C) [Mizanur 2008]; 4 mM for N-acylneuraminate (at 37°C) [Mizanur 2008]
Specific activity in Escherichia coli: 2.1 µmol/min/mg [Vann 1987]; 0.0017 µmol/min/mg (mutant enzyme DELTA1-227) [Liu 2004]; 0.0113 µmol/min/mg (wild-type enzyme) [Liu 2004]
Variants in Escherichia coli: DELTA1-227 (mutant enzyme shows no CMP-N-acetylneuraminic acid synthetase activity, mutant enzyme is able to hydrolyze platelet activating factor) [Liu 2004]; DELTA1-229 (mutant enzyme shows no CMP-N-acetylneuraminic acid synthetase activity, mutant enzyme is not able to hydrolyze platelet activating factor) [Liu 2004]; DELTA230-418 (mutant enzyme shows 43% of the wild-type activity with CTP and N-acylneuraminate as substrates, decrease in stability compared to wild-type enzyme) [Liu 2004]; DELTA247-418 (mutant enzyme shows 15% of the wild-type activity with CTP and N-acylneuraminate as substrates, decrease in stability compared to wild-type enzyme) [Liu 2004]; DELTA340-418 (mutant enzyme shows 65% of the wild-type activity with CTP and N-acylneuraminate as substrates, as stable as wild-type enzyme) [Liu 2004]; DELTA384-418 (mutant enzyme shows 31% of the wild-type activity with CTP and N-acylneuraminate as substrates, as stable as wild-type enzyme) [Liu 2004]; DELTA396-418 (mutant enzyme shows 38% of the wild-type activity with CTP and N-acylneuraminate as substrates, as stable as wild-type enzyme) [Liu 2004]; a series of deletions from the 3'-end of the CMP-NeuAc synthetase coding region is constructed and expressed in Escherichia coli. As a result, the catalytic domain required for CMP-NeuAc synthetase is found to be in the N-terminal half consisting of amino acids 1229. The C-terminal half consisting of amino acids 228418 exhibits platelet-activating factor acetylhydrolase activity [Liu 2004]
Subunits in Escherichia coli: x * 50000, SDS-PAGE [Vann 1987]
Molecular weight in Escherichia coli: 50000 Da (x * 50000, SDS-PAGE) [Vann 1987]; 49000 Da (SDS-PAGE) [Mizanur 2008]
pH optimum in Escherichia coli: 9-10 [Vann 1987, Mizanur 2008]
Temperature optimum in Escherichia coli: 40-60 °C (immobilized enzyme yields maximal activity at 40°C which is maintained up to 60°C, whereas the activity of the soluble enzyme decreases sharply above 40°C) [Bravo 2003]; 37 °C [Mizanur 2008]
pI in Escherichia coli: 5 (isoelectric focusing) [Vann 1987]
pH stability in Escherichia coli: 7 (above, 4°C, stable for 4 weeks) [Vann 1987]; 7 (most stable at neutral pH) [Kittelmann 1995]
Thermal stability in Escherichia coli: 40 °C (50 min, complete inactivation without stabilizer, completely stable in presence of 1.0 M NaCl, 0.5 M Na2HPO4 or 25% v/v glycerol) [Kittelmann 1995]; 45 °C (10 min, complete deactivation) [Kittelmann 1995]; 40-45 °C (the enzyme loses complete activity after 50 and 10 min when stored at 40°C and 45°C, respectively) [Mizanur 2008]
Stability in Escherichia coli: stabilized against thermal inactivation by some salts, NaCl, Na2SO4 or Na2HPO4, or by glycerol [Kittelmann 1995]
Storage in Escherichia coli: 4°C, above pH 7.0, stable for several weeks [Vann 1987]; -20°C, partially purified enzyme can be stored in 43% glycerol or in 50 mM Tris/HCl or potassium phosphate, pH 7.5, for several months without loss of activity [Kittelmann 1995]; 4°C, at pH 7.0, several weeks, remains stable [Mizanur 2008]
Cloning in Escherichia coli: a series of deletions from the 3'-end of the CMP-NeuAc synthetase coding region is constructed and expressed in Escherichia coli [Liu 2004]
Purification in Escherichia coli: partial [Kittelmann 1995]; wild-type enzyme and mutant enzymes [Liu 2004]
Application in Escherichia coli: synthesis (the enzyme is used for preparative synthesis of CMP-N-acylneuraminate. Optimization of the culture conditions for the production of the enzyme and the detection of a colony variant of Escherichia coli K-235 that is an even better producer of the synthetase) [Kittelmann 1995]
Names used in Escherichia coli: CMP-N-acetylneuraminic acid synthetase [Liu 2004, Mizanur 2008]; CMP-NeuAc synthetase [Liu 2004]; CSS [Mizanur 2008]; cytidine 5'-monophosphate N-acetylneuraminic acid synthetase [Mizanur 2008]

Protein in Drosophila melanogaster: studied in [Viswanathan 2006]; Csas (Q8IQV0) [Mertsalov 2016, Di 2017]
Natural substrates and products in Drosophila melanogaster: CTP + N-acetylneuraminic acid -> diphosphate + CMP-N-acetylneuraminic acid [Mertsalov 2016]; CTP + sialic acid -> diphosphate + CMP-sialic acid [Mertsalov 2016]; CTP + N-acylneuraminate -> diphosphate + CMP-N-acylneuraminate [Di 2017]
Substrates and products in Drosophila melanogaster: N-acetylneuraminic acid + CTP -> CMP-Neu5Ac + diphosphate (DmCSAS is shown to be functional both in vitro and in vivo) [Viswanathan 2006]; CTP + N-acetylneuraminic acid -> diphosphate + CMP-N-acetylneuraminic acid (the enzyme displays specificity for N-acetylneuraminic acid as a substrate) [Mertsalov 2016]; CTP + N-glycolneuraminate -> diphosphate + CMP-N-glycolneuraminate (relatively inferior substrate) [Mertsalov 2016]; ATP, GTP and UTP, along with CDP and CMP cannot be used as substrates. The enzyme has a nearly undetectable activity toward 2-keto-3-deoxynononic acid and 2-keto-3-deoxyoctonic acid while no activity is detected with 3-deoxy-D-manno-2-octulosonic acid [Mertsalov 2016]
Metals and ions in Drosophila melanogaster: Mg2+ (assay with 20 mM Mg2+) [Viswanathan 2006]; Co2+ (the enzyme can function with a broad range of metal cofactors like Zn2+, Fe2+, Co2+ and Mn2+) [Mertsalov 2016]; Fe2+ (the enzyme can function with a broad range of metal cofactors like Zn2+, Fe2+, Co2+ and Mn2+) [Mertsalov 2016]; Mg2+ (the activity of the enzyme with Mg2+ is low, 20 mM Mg2+ is used in assay conditions) [Mertsalov 2016]; Mn2+ (the enzyme can function with a broad range of metal cofactors like Zn2+, Fe2+, Co2+ and Mn2+) [Mertsalov 2016]; Zn2+ (the enzyme can function with a broad range of metal cofactors like Zn2+, Fe2+, Co2+ and Mn2+) [Mertsalov 2016]; Mg2+ (required) [Di 2017]
KM in Drosophila melanogaster: 0.41 mM for N-acetylneuraminic acid (at pH 8.0 and 37°C) [Mertsalov 2016]; 0.45 mM for CTP (at pH 8.0 and 37°C) [Mertsalov 2016]; 3.5 mM for N-glycolneuraminate (at pH 8.0 and 37°C) [Mertsalov 2016]
Function in Drosophila melanogaster: evolution (enzyme DmCSS shows a structure with evolutionarily conserved motifs and the absence of the C-terminal domain typical to vertebrate CSSs. The most prominent feature of Drosophila melanogaster CMP-Sia synthetase (DmCSS) is its Golgi-localization, contrasted with nuclear localization of vertebrate CSSs) [Di 2017]; malfunction (cleavage of the N-terminal hydrophobic region of the CSSs is critical for the enzyme activity) [Di 2017]
Localisation in Drosophila melanogaster: Golgi apparatus (unlike all vertebrate CSAS that localize to the nucleus, the DmCSAS is localized to the Golgi compartment) [Viswanathan 2006]; replacement of the N-terminal leader sequence of DmCSAS with the human CSAS N-terminal sequence results in the redirection of the chimeric CSAS protein to the nucleus but with concomitant loss of activity [Viswanathan 2006]; Golgi apparatus [Mertsalov 2016, Di 2017]; endoplasmic reticulum [Di 2017]; extracellular [Di 2017]; no localization in the nucleus. The N-terminus of DmCSS functions as a membrane-spanning region of type II transmembrane proteins whose cytosolic KLK sequence functions as an endoplasmic reticulum export signal [Di 2017]
Source tissue in Drosophila melanogaster: head (DmCSAS gene is greatly enriched in adult head, suggesting a possible role in the central nervous system) [Viswanathan 2006]; DmCSAS gene is developmentally regulated, with expression first appearing at 12-24 h of embryogenesis, low expression through larval and pubal stages [Viswanathan 2006]
Post-translational modification in Drosophila melanogaster: glycoprotein [Di 2017]; glycoprotein (a single potential N-glycosylation site is present at N66 for DmCSS, DmCSS contains a single N-glycan chain) [Di 2017]
Variants in Drosophila melanogaster: in contrast to its mammalian counterparts DmCSAS protein begins with an N-terminal sequence rich in hydrophobic amino acids characteristic of a signal/anchoring sequence [Viswanathan 2006]; multiple alignment among the Drosophila melanogaster, human, mouse, Escherichia coli and Neisseria meningitidis CSAS enzymes shows that all proteins are homologous over the length of the catalytic domain [Viswanathan 2006]; replacement of the N-terminal leader sequence of DmCSAS with the human CSAS N-terminal sequence results in the redirection of the chimeric CSAS protein to the nucleus but with concomitant loss of activity [Viswanathan 2006]; N66Q (site-directed mutagenesis of the glycosylation site, the mutant shows enzyme activity) [Di 2017]; N66Q (the mutant shows about 1.2fold increased activity compared to the wild type enzyme) [Di 2017]
Subunits in Drosophila melanogaster: x * 35000, SDS-PAGE [Mertsalov 2016]; x * 31000, SDS-PAGE [Di 2017]; x * 31000, recombinant DmCSS, SDS-PAGE [Di 2017]
Molecular weight in Drosophila melanogaster: 27500 Da (predicted from cDNA) [Viswanathan 2006]
pH optimum in Drosophila melanogaster: 8 [Mertsalov 2016]
pH range in Drosophila melanogaster: 6.5-9 (the enzyme has a relatively narrow optimum around pH 8.0. In standard assay conditions, the enzyme activity declines precipitously at lower pH, dropping to 20% around pH 7.4 and becoming practically negligible below pH 7.0. The enzyme activity also declines substantially but more gradually, losing around 50% at pH 9.0. The enzyme exhibits significant activity at pH 6.5 in the presence of Mn2+, Co2+, Zn2+, Fe2+ and Ni2+) [Mertsalov 2016]
Temperature optimum in Drosophila melanogaster: 37 °C (assay at) [Viswanathan 2006]; 45 °C [Mertsalov 2016]
Temperature range in Drosophila melanogaster: 20-45 °C (the enzyme activity steadily increases with temperature from 20 C to 45 C by approximately an order of magnitude. The activity declines dramatically at temperatures above 45 C) [Mertsalov 2016]
Cloning in Drosophila melanogaster: DmCSAS is cloned into the baculovirus vector pBlueBac4.5 (pBlueBac-DmCSAS4) which is used to transfect LEC29.Lec32 cells [Viswanathan 2006]; DNA and amino acid sequence determination and analysis, when expressed in Drosophila S2 cells, DmCSS is mainly secreted into the culture medium, although partially detected in Golgi. Transient functional recombinant expression of myc-tagged wild-type and mutant enzymes in LEC29. Lec32 cells which lack a functional CSS, recombinant expression of His-tagged DmCSS in Escherichia coli [Di 2017]; expressed in Drosophila S2 cells or LEC29.Lec32 cells [Di 2017]
Purification in Drosophila melanogaster: anti-FLAG affinity bead chromatography [Mertsalov 2016]
Names used in Drosophila melanogaster: CMP-sialic acid synthetase [Viswanathan 2006, Mertsalov 2016, Di 2017]; DmCSAS [Viswanathan 2006]; CMAS [Mertsalov 2016]; CMP-Sia synthetase [Mertsalov 2016, Di 2017]; CSAS [Mertsalov 2016]; cytidine monophosphate N-acetylneuraminic acid synthetase [Mertsalov 2016]; CMP-Neu5Ac synthetase [Di 2017]; CSS [Di 2017]; DmCSS [Di 2017]

References:
[Vann 1987] Vann, W.F.; Silver, R.P.; Abeijon, C.; Chang, K.; Aaronson, W.; Sutton, A.; Finn, C.W.; Lindner, W.; Kotsatos, M. Purification, properties, and genetic location of Escherichia coli cytidine 5-monophosphate N-acetylneuraminic acid synthetase (1987), J. Biol. Chem., 262, 17556-17562.
[Rodriguez-Aparicio 1992] Rodriguez-Aparicio, L.B.; Luengo, J.M.; Gonzalez-Clemente, C.; Reglero, A. Purification and characterization of the nuclear cytidine 5-monophosphate N-acetylneuraminic acid synthetase from rat liver (1992), J. Biol. Chem., 267, 9257-9263.
[Revilla-Nuin 1998] Revilla-Nuin, B.; Reglero, A.; Feo, J.C.; Rodriguez-Aparicio, L.B.; Ferrero, M.A. Identification, expression and tissue distribution of cytidine 5'-monophosphate N-acetylneuraminic acid synthetase activity in the rat (1998), Glycoconj. J., 15, 233-241.
[Kittelmann 1995] Kittelmann, M.; Klein, T.; Kragl, U.; Wandrey, C.; Ghisalba, O. CMP-N-acetyl neuraminic-acid synthetase from Escherichia coli: fermentative production and application for the preparative synthesis of CMP-neuraminic acid (1995), Appl. Microbiol. Biotechnol., 44, 59-67.
[Bravo 2001] Bravo, I.G.; Barrallo, S.; Ferrero, M.A.; Rodriguez-Aparicio, L.B.; Martinez-Blanco, H.; Reglero, A. Kinetic properties of the acylneuraminate cytidylyltransferase from Pasteurella haemolytica A2 (2001), Biochem. J., 358, 585-598.
[Bravo 2003] Bravo, I.G.; Reglero, A. The cytidylyltransferases family: properties, kinetics, genomic and phylogeny: The cytidylyltransferases family: properties, kinetics, genomic and phylogeny (2003), Recent Res. Devel. Biochem., 4, 223-254.
[Liu 2004] Liu, G.; Jin, C. CMP-N-acetylneuraminic acid synthetase from Escherichia coli K1 is a bifunctional enzyme: identification of minimal catalytic domain for synthetase activity and novel functional domain for platelet-activating factor acetylhydrolase activity (2004), J. Biol. Chem., 279, 17738-17749.
[Feo-Manga 2006] Feo-Manga, J.C.; Rodriguez-Aparicio, L.B.; Ferrero, M.A.; Reglero, A. Purification and partial characterization of CMP-Neu5Ac synthetase from rat brain (2006), Anal. Chim. Acta, 564, 141-150.
[Mizanur 2007] Mizanur, R.M.; Pohl, N.L. Cloning and characterization of a heat-stable CMP-N-acylneuraminic acid synthetase from Clostridium thermocellum (2007), Appl. Microbiol. Biotechnol., 76, 827-834.
[Viswanathan 2006] Viswanathan, K.; Tomiya, N.; Park, J.; Singh, S.; Lee, Y.C.; Palter, K.; Betenbaugh, M.J. Expression of a functional Drosophila melanogaster CMP-sialic acid synthetase. Differential localization of the Drosophila and human enzymes (2006), J. Biol. Chem., 281, 15929-15940.
[Mizanur 2008] Mizanur, R.M.; Pohl, N.L. Bacterial CMP-sialic acid synthetases: production, properties, and applications (2008), Appl. Microbiol. Biotechnol., 80, 757-765.
[Mertsalov 2016] Mertsalov, I.B.; Novikov, B.N.; Scott, H.; Dangott, L.; Panin, V.M. Characterization of Drosophila CMP-sialic acid synthetase activity reveals unusual enzymatic properties (2016), Biochem. J., 473, 1905-1916 .
[Di 2017] Di, W.; Fujita, A.; Hamaguchi, K.; Delannoy, P.; Sato, C.; Kitajima, K. Diverse subcellular localizations of the insect CMP-sialic acid synthetases (2017), Glycobiology, 27, 329-341 .